Relations of Homo sapiens PIK3C2A in Recon X, through Pathway Commons
Pathway Commons derived these pairs by rule from the database's reactions. Any PMIDs belong to those reactions, and may not test the pair.

PIK3C2A catalyses a step that follows the step catalysed by CDIPT [PMID 2425833, 7624799, 7628435, 7713498, 8246984, 9113989 and 3 more]; INPP5B [PMID 1718960, 7624799, 7713498, 7721860, 7761412, 8246984 and 6 more]; INPP5E [PMID 7624799, 7713498, 7721860, 7761412, 8246984, 8634694 and 12 more]; MTMR3 [PMID 7556092, 9043658, 9211928, 10358929, 11493657]; OCRL [PMID 7624799, 7713498, 7721860, 7761412, 8246984, 8634694 and 12 more]; PI4K2A [PMID 164238, 7624799, 7713498, 8246984, 8662589, 9113989 and 21 more]; PI4KB [PMID 164238, 7624799, 7713498, 7961848, 8246984, 8662589 and 18 more]; PIK3C2B [PMID 9043658, 9211928, 10358929, 11493657]; PIK3C2G [PMID 9043658, 9211928, 10358929, 11493657]; PIK3C3 [PMID 9043658, 9211928, 10358929, 11493657]; PIK3CA [PMID 9043658, 9211928, 10358929, 11493657]; PIK3CG [PMID 9043658, 9211928, 10358929, 11493657]; PIP4K2A [PMID 9043658, 9211928, 10231032, 10358929, 11493657]; PIP4K2B [PMID 9043658, 9211928, 10231032, 10358929, 11493657]; PIP4K2C [PMID 9043658, 9211928, 10231032, 10358929, 11493657]; PIP5K1A [PMID 9043658, 9211928, 9660759, 10231032, 10358929, 11493657]; PIP5K1B [PMID 9043658, 9211928, 9660759, 10231032, 10358929, 11493657]; PIP5K1C [PMID 9043658, 9211928, 9660759, 10231032, 10358929, 11493657]; PLD2 [PMID 3135804, 7624799, 7628435, 7713498, 8246984, 9113989 and 3 more]; SYNJ1 [PMID 7624799, 7713498, 7721860, 7761412, 8246984, 8552192 and 25 more]; SYNJ2 [PMID 7624799, 7713498, 7721860, 7761412, 8246984, 9113989 and 25 more]; TPTE2 [PMID 7556092, 9043658, 9211928, 9367831, 10358929, 11493657].
PIK3C2A catalyses a step that precedes the step catalysed by HCST [PMID 9043658, 9211928, 10358929, 11493657]; MTMR3 [PMID 7556092, 9043658, 9211928, 10358929, 11493657]; PI4K2A [PMID 7624799, 7628435, 7713498, 8246984, 9043658, 9113989 and 7 more]; PI4KB [PMID 7624799, 7628435, 7713498, 7961848, 8246984, 9043658 and 8 more]; PIK3C2B [PMID 9043658, 9211928, 10358929, 11493657]; PIK3C2G [PMID 9043658, 9211928, 10358929, 11493657]; PIK3C3 [PMID 9043658, 9211928, 10358929, 11493657]; PIK3CA [PMID 9043658, 9211928, 10358929, 11493657]; PIK3CB [PMID 9043658, 9211928, 10358929, 11493657]; PIK3CD [PMID 9043658, 9211928, 10358929, 11493657]; PIK3CG [PMID 9043658, 9211928, 10358929, 11493657]; PIK3R1 [PMID 9043658, 9211928, 10358929, 11493657]; PIK3R2 [PMID 9043658, 9211928, 10358929, 11493657]; PIK3R3 [PMID 9043658, 9211928, 10358929, 11493657]; PIK3R5 [PMID 9043658, 9211928, 10358929, 11493657]; PIP4K2A [PMID 7624799, 7628435, 7713498, 8246984, 9043658, 9113989 and 7 more]; PIP4K2B [PMID 7624799, 7628435, 7713498, 8246984, 9043658, 9113989 and 7 more]; PIP4K2C [PMID 7624799, 7628435, 7713498, 8246984, 9043658, 9113989 and 7 more]; PIP5K1A [PMID 1850246, 1851250, 2174884, 7624799, 7628435, 7713498 and 27 more]; PIP5K1B [PMID 1850246, 1851250, 2174884, 7624799, 7628435, 7713498 and 27 more]; PIP5K1C [PMID 1850246, 1851250, 2174884, 7624799, 7628435, 7713498 and 27 more]; TPTE2 [PMID 7556092, 9043658, 9211928, 9367831, 10358929, 11493657].
PIK3C2A controls consumption of 1-phosphatidyl-1D-myo-inositol 3,5-bisphosphate(5-) [PMID 9043658, 9211928, 10358929, 11493657]; 1-phosphatidyl-1D-myo-inositol 4-phosphate(3-) [PMID 7624799, 7713498, 8246984, 9113989, 9337861, 9830063 and 1 more]; 1-phosphatidyl-1D-myo-inositol 5-phosphate(3-) [PMID 9043658, 9211928, 10358929, 11493657]; 1-phosphatidyl-1D-myo-inositol(1-) [PMID 7624799, 7628435, 7713498, 8246984, 8999962, 9113989 and 6 more].
PIK3C2A controls production of 1-phosphatidyl-1D-myo-inositol 3,4-bisphosphate(5-) [PMID 7624799, 7713498, 8246984, 9113989, 9337861, 9830063 and 1 more]; 1-phosphatidyl-1D-myo-inositol 3,5-bisphosphate(5-) [PMID 9043658, 9211928, 10358929, 11493657]; 1-phosphatidyl-1D-myo-inositol 3-phosphate(3-) [PMID 7624799, 7628435, 7713498, 8246984, 8999962, 9113989 and 6 more]; 1-phosphatidyl-1D-myo-inositol 5-phosphate(3-) [PMID 9043658, 9211928, 10358929, 11493657].